MNXR134573: reaction in the MetaNetX namespace

Reaction: dTDP-3-dehydro-4,6-dideoxy-alpha-D-glucose (MNXM1101297) = dTDP-3-amino-3,4,6-trideoxy-alpha-D-glucose (MNXM734115)
Not balanced or not checked.

The same reaction in each source database:
- ModelSEED rxn03813: dTDP-3-oxo-4,6-dideoxy-alpha-D-glucose = dTDP-3-amino-3,4,6-trideoxy-alpha-D-glucose
